pathway: Stress Response

ModelSEED model template for microbial. Each reaction is followed by the functional roles that bring it into a model.

H2O + NG,NG-Dimethyl-L-arginine => Citrulline + (CH3)2NH (rxn01819; conditional)
  requires: NG,NG-dimethylarginine dimethylaminohydrolase 1 (EC 3.5.3.18)
H2O + D-O-Phosphoserine => Phosphate + D-Serine (rxn02046; conditional)
  requires: Phosphoserine phosphatase rsbX (EC 3.1.3.3)
NADH + 2 O2 + 2 NO <=> NAD + H+ + 2 Nitrate (rxn03990; conditional)
  requires: Flavohemoprotein (Hemoglobin-like protein) (Flavohemoglobin) (Nitric oxide dioxygenase) (EC 1.14.12.17)
NADPH + 2 O2 + 2 NO <=> NADP + H+ + 2 Nitrate (rxn03991; conditional)
  requires: Flavohemoprotein (Hemoglobin-like protein) (Flavohemoglobin) (Nitric oxide dioxygenase) (EC 1.14.12.17)
H2O + 1-dodecanoyl-sn-glycerol 3-phosphate <=> H+ + Glycerol-3-phosphate + ddca (rxn08796; conditional)
  requires: Lysophospholipase (EC 3.1.1.5) OR Lysophospholipase L2 (EC 3.1.1.5)
H2O + 1-tetradecanoyl-sn-glycerol 3-phosphate <=> H+ + Glycerol-3-phosphate + Myristic acid (rxn08797; conditional)
  requires: Lysophospholipase (EC 3.1.1.5) OR Lysophospholipase L2 (EC 3.1.1.5)
H2O + 1-tetradec-7-enoyl-sn-glycerol 3-phosphate => 2 H+ + Glycerol-3-phosphate + tetradecenoate (rxn08798; conditional)
  requires: Lysophospholipase (EC 3.1.1.5) OR Lysophospholipase L2 (EC 3.1.1.5)
H2O + 1-hexadecanoyl-sn-glycerol 3-phosphate <=> 2 H+ + Glycerol-3-phosphate + Palmitate (rxn08799; conditional)
  requires: Lysophospholipase (EC 3.1.1.5) OR Lysophospholipase L2 (EC 3.1.1.5)
H2O + 1-hexadec-9-enoyl-sn-glycerol 3-phosphate <=> 2 H+ + Glycerol-3-phosphate + hexadecenoate (rxn08800; conditional)
  requires: Lysophospholipase (EC 3.1.1.5) OR Lysophospholipase L2 (EC 3.1.1.5)
H2O + 1-octadecanoyl-sn-glycerol 3-phosphate <=> H+ + Glycerol-3-phosphate + ocdca (rxn08801; conditional)
  requires: Lysophospholipase (EC 3.1.1.5) OR Lysophospholipase L2 (EC 3.1.1.5)
H2O + 1-octadec-11-enoyl-sn-glycerol 3-phosphate <=> 2 H+ + Glycerol-3-phosphate + octadecenoate (rxn08802; conditional)
  requires: Lysophospholipase (EC 3.1.1.5) OR Lysophospholipase L2 (EC 3.1.1.5)
H2O + 1-Acyl-sn-glycero-3-phosphoethanolamine dodecanoyl <=> H+ + Glycerophosphoethanolamine + ddca (rxn08803; conditional)
  requires: Lysophospholipase (EC 3.1.1.5) OR Lysophospholipase L2 (EC 3.1.1.5)
H2O + 1-Acyl-sn-glycero-3-phosphoethanolamine tetradecanoyl <=> H+ + Glycerophosphoethanolamine + Myristic acid (rxn08804; conditional)
  requires: Lysophospholipase (EC 3.1.1.5) OR Lysophospholipase L2 (EC 3.1.1.5)
H2O + 1-Acyl-sn-glycero-3-phosphoethanolamine tetradec-7-enoyl <=> H+ + Glycerophosphoethanolamine + tetradecenoate (rxn08805; conditional)
  requires: Lysophospholipase (EC 3.1.1.5) OR Lysophospholipase L2 (EC 3.1.1.5)
H2O + 1-Acyl-sn-glycero-3-phosphoethanolamine hexadecanoyl <=> H+ + Palmitate + Glycerophosphoethanolamine (rxn08806; conditional)
  requires: Lysophospholipase (EC 3.1.1.5) OR Lysophospholipase L2 (EC 3.1.1.5)
H2O + 1-Acyl-sn-glycero-3-phosphoethanolamine hexadec-9-enoyl <=> H+ + Glycerophosphoethanolamine + hexadecenoate (rxn08807; conditional)
  requires: Lysophospholipase (EC 3.1.1.5) OR Lysophospholipase L2 (EC 3.1.1.5)
H2O + H+ + L-2-Lysophosphatidylethanolamine => Glycerophosphoethanolamine + ocdca (rxn08808; conditional)
  requires: Lysophospholipase (EC 3.1.1.5) OR Lysophospholipase L2 (EC 3.1.1.5)
H2O + L-2-Lysophosphatidylethanolamine <=> H+ + Glycerophosphoethanolamine + octadecenoate (rxn08809; conditional)
  requires: Lysophospholipase (EC 3.1.1.5) OR Lysophospholipase L2 (EC 3.1.1.5)
H2O + 1-Acyl-sn-glycero-3-phosphoglycerol dodecanoyl <=> H+ + ddca + Glycerophosphoglycerol (rxn08810; conditional)
  requires: Lysophospholipase (EC 3.1.1.5) OR Lysophospholipase L2 (EC 3.1.1.5)
H2O + 1-Acyl-sn-glycero-3-phosphoglycerol tetradecanoyl <=> H+ + Glycerophosphoglycerol + Myristic acid (rxn08811; conditional)
  requires: Lysophospholipase (EC 3.1.1.5) OR Lysophospholipase L2 (EC 3.1.1.5)
H2O + 1-Acyl-sn-glycero-3-phosphoglycerol tetradec-7-enoyl <=> H+ + Glycerophosphoglycerol + tetradecenoate (rxn08812; conditional)
  requires: Lysophospholipase (EC 3.1.1.5) OR Lysophospholipase L2 (EC 3.1.1.5)
H2O + 1-Acyl-sn-glycero-3-phosphoglycerol hexadecanoyl <=> H+ + Palmitate + Glycerophosphoglycerol (rxn08813; conditional)
  requires: Lysophospholipase (EC 3.1.1.5) OR Lysophospholipase L2 (EC 3.1.1.5)
H2O + 1-Acyl-sn-glycero-3-phosphoglycerol hexadec-9-enoyl <=> H+ + Glycerophosphoglycerol + hexadecenoate (rxn08814; conditional)
  requires: Lysophospholipase (EC 3.1.1.5) OR Lysophospholipase L2 (EC 3.1.1.5)
H2O + 1-Acyl-sn-glycero-3-phosphoglycerol octadecanoyl <=> H+ + ocdca + Glycerophosphoglycerol (rxn08815; conditional)
  requires: Lysophospholipase (EC 3.1.1.5) OR Lysophospholipase L2 (EC 3.1.1.5)
H2O + 1-Acyl-sn-glycero-3-phosphoglycerol octadec-11-enoyl <=> H+ + Glycerophosphoglycerol + octadecenoate (rxn08816; conditional)
  requires: Lysophospholipase (EC 3.1.1.5) OR Lysophospholipase L2 (EC 3.1.1.5)
H2O + 2-dodecanoyl-sn-glycerol 3-phosphate <=> 2 H+ + Glycerol-3-phosphate + ddca (rxn08817; conditional)
  requires: Lysophospholipase (EC 3.1.1.5) OR Lysophospholipase L2 (EC 3.1.1.5)
H2O + 2-tetradecanoyl-sn-glycerol 3-phosphate <=> 2 H+ + Glycerol-3-phosphate + Myristic acid (rxn08818; conditional)
  requires: Lysophospholipase (EC 3.1.1.5) OR Lysophospholipase L2 (EC 3.1.1.5)
H2O + 2-tetradec-7-enoyl-sn-glycerol 3-phosphate => 2 H+ + Glycerol-3-phosphate + tetradecenoate (rxn08819; conditional)
  requires: Lysophospholipase (EC 3.1.1.5) OR Lysophospholipase L2 (EC 3.1.1.5)
H2O + 2-hexadecanoyl-sn-glycerol 3-phosphate <=> 2 H+ + Glycerol-3-phosphate + Palmitate (rxn08820; conditional)
  requires: Lysophospholipase (EC 3.1.1.5) OR Lysophospholipase L2 (EC 3.1.1.5)
H2O + 2-hexadec-9-enoyl-sn-glycerol 3-phosphate <=> 2 H+ + Glycerol-3-phosphate + hexadecenoate (rxn08821; conditional)
  requires: Lysophospholipase (EC 3.1.1.5) OR Lysophospholipase L2 (EC 3.1.1.5)
H2O + 2-octadecanoyl-sn-glycerol 3-phosphate <=> 2 H+ + Glycerol-3-phosphate + ocdca (rxn08822; conditional)
  requires: Lysophospholipase (EC 3.1.1.5) OR Lysophospholipase L2 (EC 3.1.1.5)
H2O + 2-octadec-11-enoyl-sn-glycerol 3-phosphate <=> 2 H+ + Glycerol-3-phosphate + octadecenoate (rxn08823; conditional)
  requires: Lysophospholipase (EC 3.1.1.5) OR Lysophospholipase L2 (EC 3.1.1.5)
H2O + 2-Acyl-sn-glycero-3-phosphoethanolamine dodecanoyl <=> H+ + Glycerophosphoethanolamine + ddca (rxn08838; conditional)
  requires: Lysophospholipase (EC 3.1.1.5) OR Lysophospholipase L2 (EC 3.1.1.5)
H2O + 2-Acyl-sn-glycero-3-phosphoethanolamine tetradecanoyl <=> H+ + Glycerophosphoethanolamine + Myristic acid (rxn08839; conditional)
  requires: Lysophospholipase (EC 3.1.1.5) OR Lysophospholipase L2 (EC 3.1.1.5)
H2O + 2-Acyl-sn-glycero-3-phosphoethanolamine tetradec-7-enoyl => H+ + Glycerophosphoethanolamine + tetradecenoate (rxn08840; conditional)
  requires: Lysophospholipase (EC 3.1.1.5) OR Lysophospholipase L2 (EC 3.1.1.5)
H2O + 2-Acyl-sn-glycero-3-phosphoethanolamine (n-C16:0) <=> H+ + Palmitate + Glycerophosphoethanolamine (rxn08841; conditional)
  requires: Lysophospholipase (EC 3.1.1.5) OR Lysophospholipase L2 (EC 3.1.1.5)
H2O + 2-Acyl-sn-glycero-3-phosphoethanolamine hexadec-9-enoyl <=> H+ + Glycerophosphoethanolamine + hexadecenoate (rxn08842; conditional)
  requires: Lysophospholipase (EC 3.1.1.5) OR Lysophospholipase L2 (EC 3.1.1.5)
H2O + 2-Acyl-sn-glycero-3-phosphoethanolamine (n-C18:0) <=> H+ + Glycerophosphoethanolamine + ocdca (rxn08843; conditional)
  requires: Lysophospholipase (EC 3.1.1.5) OR Lysophospholipase L2 (EC 3.1.1.5)
H2O + 2-Acyl-sn-glycero-3-phosphoethanolamine octadec-11-enoyl <=> H+ + Glycerophosphoethanolamine + octadecenoate (rxn08844; conditional)
  requires: Lysophospholipase (EC 3.1.1.5) OR Lysophospholipase L2 (EC 3.1.1.5)
H2O + 2-Acyl-sn-glycero-3-phosphoglycerol dodecanoyl <=> H+ + ddca + Glycerophosphoglycerol (rxn08845; conditional)
  requires: Lysophospholipase (EC 3.1.1.5) OR Lysophospholipase L2 (EC 3.1.1.5)
H2O + 2-Acyl-sn-glycero-3-phosphoglycerol tetradecanoyl <=> H+ + Glycerophosphoglycerol + Myristic acid (rxn08846; conditional)
  requires: Lysophospholipase (EC 3.1.1.5) OR Lysophospholipase L2 (EC 3.1.1.5)
H2O + 2-Acyl-sn-glycero-3-phosphoglycerol tetradec-7-enoyl => H+ + Glycerophosphoglycerol + tetradecenoate (rxn08847; conditional)
  requires: Lysophospholipase (EC 3.1.1.5) OR Lysophospholipase L2 (EC 3.1.1.5)
H2O + 2-Acyl-sn-glycero-3-phosphoglycerol hexadecanoyl <=> H+ + Palmitate + Glycerophosphoglycerol (rxn08848; conditional)
  requires: Lysophospholipase (EC 3.1.1.5) OR Lysophospholipase L2 (EC 3.1.1.5)
H2O + 2-Acyl-sn-glycero-3-phosphoglycerol hexadec-9-enoyl <=> H+ + Glycerophosphoglycerol + hexadecenoate (rxn08849; conditional)
  requires: Lysophospholipase (EC 3.1.1.5) OR Lysophospholipase L2 (EC 3.1.1.5)
H2O + 2-Acyl-sn-glycero-3-phosphoglycerol octadecanoyl <=> H+ + ocdca + Glycerophosphoglycerol (rxn08850; conditional)
  requires: Lysophospholipase (EC 3.1.1.5) OR Lysophospholipase L2 (EC 3.1.1.5)
H2O + 2-Acyl-sn-glycero-3-phosphoglycerol octadec-11-enoyl <=> H+ + Glycerophosphoglycerol + octadecenoate (rxn08851; conditional)
  requires: Lysophospholipase (EC 3.1.1.5) OR Lysophospholipase L2 (EC 3.1.1.5)
H2O [inside] + ATP [inside] + Heme [outside] => ADP [inside] + Phosphate [inside] + Heme [inside] + H+ [inside] (rxn05148; conditional)
  requires: Heme ABC type transporter HtsABC, permease protein HtsC AND Heme ABC type transporter HtsABC, heme-binding protein AND Heme ABC type transporter HtsABC, permease protein HtsB
H2O [inside] + ATP [inside] + Choline [outside] => ADP [inside] + Phosphate [inside] + H+ [inside] + Choline [inside] (rxn05159; conditional)
  requires: (Osmotically activated L-carnitine/choline ABC transporter, substrate-binding protein OpuCC AND Osmotically activated L-carnitine/choline ABC transporter, ATP-binding protein OpuCA AND Osmotically activated L-carnitine/choline ABC transporter, permease protein OpuCD AND Osmotically activated L-carnitine/choline ABC transporter, permease protein OpuCB) OR Choline ABC transport system, ATP-binding protein OpuBA OR Choline transporter, permease protein
H2O [inside] + ATP [inside] + Carnitine [outside] => ADP [inside] + Phosphate [inside] + H+ [inside] + Carnitine [inside] (rxn05180; conditional)
  requires: Osmotically activated L-carnitine/choline ABC transporter, substrate-binding protein OpuCC AND Osmotically activated L-carnitine/choline ABC transporter, ATP-binding protein OpuCA AND Osmotically activated L-carnitine/choline ABC transporter, permease protein OpuCD AND Osmotically activated L-carnitine/choline ABC transporter, permease protein OpuCB
H2O [inside] + ATP [inside] + Choline sulfate [outside] => ADP [inside] + Phosphate [inside] + H+ [inside] + Choline sulfate [inside] (rxn05184; conditional)
  requires: (Osmotically activated L-carnitine/choline ABC transporter, substrate-binding protein OpuCC AND Osmotically activated L-carnitine/choline ABC transporter, ATP-binding protein OpuCA AND Osmotically activated L-carnitine/choline ABC transporter, permease protein OpuCD AND Osmotically activated L-carnitine/choline ABC transporter, permease protein OpuCB) OR Choline ABC transport system, ATP-binding protein OpuBA
H2O [inside] + ATP [inside] + crotonobetaine [outside] => ADP [inside] + Phosphate [inside] + H+ [inside] + crotonobetaine [inside] (rxn05192; conditional)
  requires: Glycine betaine ABC transport system, permease protein OpuAB AND Glycine betaine ABC transport system, glycine betaine-binding protein OpuAC AND Glycine betaine ABC transport system, ATP-binding protein OpuAA (EC 3.6.3.32)
H2O [inside] + ATP [inside] + Butyro-betaine [outside] => ADP [inside] + Phosphate [inside] + H+ [inside] + Butyro-betaine [inside] (rxn05193; conditional)
  requires: Glycine betaine ABC transport system, permease protein OpuAB AND Glycine betaine ABC transport system, glycine betaine-binding protein OpuAC AND Glycine betaine ABC transport system, ATP-binding protein OpuAA (EC 3.6.3.32)
L-Glutamine [outside] + Na+ [outside] <=> L-Glutamine [inside] + Na+ [inside] (rxn05216; conditional)
  requires: Sodium/glutamine symporter glnT
H2O [inside] + ATP [inside] + ARSENOBETAINE [outside] => ADP [inside] + Phosphate [inside] + H+ [inside] + ARSENOBETAINE [inside] (rxn05504; conditional)
  requires: Glycine betaine ABC transport system, permease protein OpuAB AND Glycine betaine ABC transport system, glycine betaine-binding protein OpuAC AND Glycine betaine ABC transport system, ATP-binding protein OpuAA (EC 3.6.3.32)
H+ [outside] + ARSENOBETAINE [outside] <=> H+ [inside] + ARSENOBETAINE [inside] (rxn05505; conditional)
  requires: Glycine betaine transporter OpuD